Data on one enzyme class from the literature (BRENDA)
Natural substrates and products in Homo sapiens: CMP-N-acetylneuraminate + alpha-N-acetylneuraminyl-2,3-beta-D-galactosyl-1,3-N-acetyl-D-galactosaminyl-R -> CMP + alpha-N-acetylneuraminyl-2,3-beta-D-galactosyl-1,3-(N-acetylneuraminyl-2,6)-N-acetyl-D-galactosaminyl-R (pathway in glycoprotein biosynthesis) [Higgins 1991]; enzyme is responsible for synthesis of disialyl Lewis a structures in colon tissues, but not for synthesis of alpha-series gangliosides, model of pathway for synthesis of disialyl lactoetraosylceramides and disialyl Lewis a structures [Tsuchida 2003]; CMP-NAC + monosialylgalactosylgloboside -> CMP + disialylgalactosylgloboside (the enzyme is responsible for the synthesis of disialylgalactosylgloboside from monosialylgalactosylgloboside in normal and malignant kidney cells, the reaction suppressed during the malignant transformation of the proximal tubules as a maturation arrest of glycosylation, overview) [Senda 2007]; CMP-N-acetylneuraminate + NeuAc-alpha-(2->3)-Gal-beta-(1->3)-GalNAc -> ? [Wang 2016]
Substrates and products in Homo sapiens: CMP-N-acetylneuraminate + N-alpha-acetylneuraminyl-2,3-beta-D-galactosyl-1,3-N-acetyl-D-galactosaminyl-R -> CMP + alpha-N-acetylneuraminyl-2,3-beta-D-galactosyl-1,3-(N-acetylneuraminyl-2,6)-N-acetyl-D-galactosaminyl-R [Higgins 1991]; CMP-N-acetyl-beta-neuraminate + Neu5Acalpha2-3Galbeta1-3GalNacalpha-O-benzyl -> ? [Harduin-Lepers 2000]; CMP-N-acetylneuraminate + alpha1-acid glycoprotein -> ? (acceptor structur: Neu5Acalpha2-6Galbeta1-4GlcNac-R, 8.7% of activity with fetuin) [Harduin-Lepers 2000]; CMP-N-acetylneuraminate + fetuin -> ? (acceptor structures: Neu5Acalpha2-3Galbeta1-3GalNacalpha1-O-Ser/Thr, Neu5Acalpha2-3Galbeta1-3[Neu5Acalpha2-6]GalNacalpha1-O-Ser/Thr and Neu5Acalpha2-6(3)Galbeta1-4GlcNac-R) [Harduin-Lepers 2000]; CMP-N-acetylneuraminate + GlcNac-alpha1-O-benzyl -> ? (7.6% of activity with fetuin) [Harduin-Lepers 2000]; CMP-N-acetylneuraminate + Neu5Acalpha2-3Galbeta1-3GalNac -> ? (60.3% of activity with fetuin) [Harduin-Lepers 2000]; CMP-N-acetylneuraminate + Neu5Acalpha2-3Galbeta1-4GlcNac-alpha1-O-benzyl -> ? (224% of activity with fetuin) [Harduin-Lepers 2000]; CMP-N-acetylneuraminate + GM1b -> CMP + ? [Tsuchida 2003]; CMP-N-acetylneuraminate + sialyl lactoetraosylceramide -> CMP + ? (product: product are disialyl Lewis a structures) [Tsuchida 2003]; CMP-N-acetylneuraminate + monosialylgalactosylgloboside -> CMP + disialylgalactosylgloboside (isoforms ST6GalNAc III and ST6GalNAc VI generate disialylgalactosylgloboside from monosialylgalactosylgloboside with Vmax/Km values of 1.91 and 4.16 respectively) [Senda 2007]; CMP-NAC + monosialylgalactosylgloboside -> CMP + disialylgalactosylgloboside [Senda 2007]; CMP-NeuAc + glycoprotein -> ? [Senda 2007]; CMP-NeuAc + glycosphingolipid -> ? [Senda 2007]; CMP-Neu5Ac + fetuin -> ? (ST6GalNAc III also shows activity with O-glycans, but not N-glycans, in fetuin) [Tsuchida 2005]; CMP-Neu5Ac + Galbeta1,3GlcNAcbeta1,3Galbeta1,4Glcbeta1-Cer -> ? [Tsuchida 2005]; CMP-Neu5Ac + Galbeta1,4GlcNAcbeta1,3Galbeta1,4Glcbeta1-Cer -> ? [Tsuchida 2005]; CMP-Neu5Ac + GM1b -> ? (i.e. NeuAcalpha2,3Galbeta1,3GalNAcbeta1,4Galbeta1,4Glcbeta1-Cer, best substrate) [Tsuchida 2005]; substrate specificity, no activity with GA1, GA2, GM1, GM2, GD3, GT1b, GQ1b, and Lc4, overview [Tsuchida 2005]
Metals and ions in Homo sapiens: Mg2+ [Senda 2007, Tsuchida 2005]
KM in Homo sapiens: 0.07 mM for CMP-N-acetylneuraminate [Harduin-Lepers 2000]; 1.1 mM for Neu5Acalpha2-3Galbeta1-3GalNac [Harduin-Lepers 2000]; 2.21 mM for Neu5Acalpha2-3Galbeta1-3GalNacalpha-O-benzyl [Harduin-Lepers 2000]; 0.33 mM for GM1b (isoform ST6GalNAc VI, pH 6.0, 37°C) [Tsuchida 2003]; 0.46 mM for sialyl lactoetraosylceramide (isoform ST6GalNAc VI, pH 6.0, 37°C) [Tsuchida 2003]; 0.56 mM for GM1b (isoform ST6GalNAc V, pH 6.0, 37°C) [Tsuchida 2003]; 0.9 mM for sialyl lactoetraosylceramide (isoform ST6GalNAc V, pH 6.0, 37°C) [Tsuchida 2003]
Localisation in Homo sapiens: membrane [Higgins 1991, Senda 2007]; microsome [Higgins 1991]; membrane (type II membrane protein) [Tsuchida 2005]
Source tissue in Homo sapiens: B-cell (Epstein-Barr virus transformed cell line) [Higgins 1991]; platelet [Higgins 1991]; T-lymphocyte [Higgins 1991]; brain (constitutive expression of ST6GalNac IV gene) [Harduin-Lepers 2000]; colon (constitutive expression of ST6GalNac IV gene) [Harduin-Lepers 2000]; heart (constitutive expression of STGalNac IV gene) [Harduin-Lepers 2000]; kidney (constitutive expression of ST6GalNac IV gene) [Harduin-Lepers 2000]; liver (constitutive expression of ST6GalNac IV gene) [Harduin-Lepers 2000]; lung (constitutive expression of ST6GalNac IV gene) [Harduin-Lepers 2000]; placenta (constitutive expression of ST6GalNac IV gene) [Harduin-Lepers 2000]; skeletal muscle (constitutive expression of ST6GalNac IV gene) [Harduin-Lepers 2000]; small intestine (constitutive expression of ST6GalNac IV gene) [Harduin-Lepers 2000]; spleen (constitutive expression of ST6GalNac IV gene) [Harduin-Lepers 2000]; thymus (constitutive expression of ST6GalNac IV gene) [Harduin-Lepers 2000]; brain (expression of ST6GalNAc III) [Senda 2007]; brain (expression of ST6GalNAc VI) [Senda 2007]; Caki-1 cell [Senda 2007]; colon (expression of ST6GalNAc VI) [Senda 2007]; epithelial cell (expression of ST6GalNAc VI) [Senda 2007]; heart (expression of ST6GalNAc VI) [Senda 2007]; kidney (in proximal tubule epithelial cells, expression of ST6GalNAc III) [Senda 2007]; kidney (in proximal tubule epithelial cells, expression of ST6GalNAc VI) [Senda 2007]; kidney (isoform ST6GalNAc-VI and disialylgalactosylgloboside are found in proximal tubule epithelial cells in normal kidney tissues) [Senda 2007]; liver (expression of ST6GalNAc VI) [Senda 2007]; lung (expression of ST6GalNAc VI) [Senda 2007]; ST6GalNAc III tissue expression pattern, in situ hybridization, overview [Senda 2007]; ST6GalNAc VI tissue expression pattern, ST6GalNAc VI is downregulated in renal cancer cell lines and cancer tissues, in situ hybridization, overview [Senda 2007]; Moroff cell [Senda 2007]; Moroff cell (renal cancer cell line, expression of ST6GalNAc VI) [Senda 2007]; muscle (expression of ST6GalNAc VI) [Senda 2007]; OS-RC-2 cell [Senda 2007]; placenta (expression of ST6GalNAc VI) [Senda 2007]; RCC-10RGB cell [Senda 2007]; SK-RC 1 cell [Senda 2007]; SK-RC 1 cell (renal cancer cell line, expression of ST6GalNAc VI) [Senda 2007]; SK-RC 17 cell [Senda 2007]; SK-RC 17 cell (renal cancer cell line, expression of ST6GalNAc VI) [Senda 2007]; SK-RC 29 cell [Senda 2007]; SK-RC 29 cell (renal cancer cell line, expression of ST6GalNAc VI) [Senda 2007]
Source tissue in Homo sapiens: SK-RC 35 cell [Senda 2007]; SK-RC 35 cell (renal cancer cell line, expression of ST6GalNAc VI) [Senda 2007]; SK-RC 39 cell [Senda 2007]; SK-RC 39 cell (renal cancer cell line, expression of ST6GalNAc VI) [Senda 2007]; SK-RC 44 cell [Senda 2007]; SK-RC 44 cell (renal cancer cell line, expression of ST6GalNAc VI) [Senda 2007]; SK-RC 45 cell (renal cancer cell line, expression of ST6GalNAc VI) [Senda 2007]; SK-RC 6 cell [Senda 2007]; SK-RC 6 cell (renal cancer cell line, expression of ST6GalNAc VI) [Senda 2007]; SK-RC 7 cell [Senda 2007]; SK-RC 7 cell (renal cancer cell line, expression of ST6GalNAc VI) [Senda 2007]; SK-RC 99 cell [Senda 2007]; SK-RC 99 cell (renal cancer cell line, expression of ST6GalNAc VI) [Senda 2007]; SK-RC-45 cell [Senda 2007]; small intestine (expression of ST6GalNAc VI) [Senda 2007]; spleen (expression of ST6GalNAc VI) [Senda 2007]; stomach (expression of ST6GalNAc VI) [Senda 2007]; testis (expression of ST6GalNAc VI) [Senda 2007]; TUHR-10TKB cell [Senda 2007]; TUHR-14TKB cell [Senda 2007]; TUHR-4TKB cell [Senda 2007]; VMRC-RCW cell [Senda 2007]; VMRC-RCZ cell [Senda 2007]; brain [Tsuchida 2005]; kidney [Tsuchida 2005]; tissue distribution of isozyme expression [Tsuchida 2005]
Subunits in Homo sapiens: x * 34900, deduced from nucleotide sequence [Harduin-Lepers 2000]; two transmembrane isozymes, short and long enzyme form of 305 and 240 amino acids, respectively, the long form shows a short cytoplasmic transmembrane domain of sixteen amino acids and a catalytic domain of 280 amino acids, both isozymes contain the sialyl motif L and sialyl motif S, overview [Tsuchida 2005]
Molecular weight in Homo sapiens: 34900 Da (x * 34900, deduced from nucleotide sequence) [Harduin-Lepers 2000]
pH optimum in Homo sapiens: 6 (assay at) [Senda 2007, Tsuchida 2005]
Temperature optimum in Homo sapiens: 37 °C (assay at) [Senda 2007, Tsuchida 2005]
Cloning in Homo sapiens: expression of ST6GalNac IV in COS-7 cells [Harduin-Lepers 2000]; co-expression of ST6GalNAc VI and ST6GalNAc III with disialylgalactosylgloboside in Caki-1 cells [Senda 2007]; short and long enzyme form of 305 and 240 amino acids, respectively, DNA and amino acid sequence determination and analysis, alternative usage of the second exon seems to generate these two transcripts, expression analysis, sequence comparisons, overview, expression of soluble fusion enzyme, a truncated form of ST6GalNAc III lacking 21 amino acids from the NH2 terminus [Tsuchida 2005]
Application in Homo sapiens: medicine (the expression profiles of isoform ST6GalNAc VI among 20 renal cancer cell lines correlates clearly with those of disialylgalactosylgloboside, suggesting that the sialyltransferase involved in the synthesis of disialylgalactosylgloboside in the kidney is ST6GalNAc-VI. ST6GalNAc-VI and disialylgalactosylgloboside are found in proximal tubule epithelial cells in normal kidney tissues, while they are downregulated in renal cancer cell lines and cancer tissues) [Senda 2007]
Substrates and products in Rattus norvegicus: CMP-N-acetylneuraminate + N-alpha-acetylneuraminyl-2,3-beta-D-galactosyl-1,3-N-acetyl-D-galactosaminyl-R -> CMP + alpha-N-acetylneuraminyl-2,3-beta-D-galactosyl-1,3-(N-acetylneuraminyl-2,6)-N-acetyl-D-galactosaminyl-R [Baubichon-Cortay 1989]
Inhibitors (-) in Rattus norvegicus: 5,5'-dithiobis-(2-nitrobenzoic acid) (0.01 mM, 50% inhibition, 0.1 mM, 97% inhibition) [Baubichon-Cortay 1989]; 6,6'-dithiodinicotinic acid carboxypyridine disulfide (IC50: 0.028 mM) [Baubichon-Cortay 1989]; CMP (50 mM, strong inhibition) [Baubichon-Cortay 1989]; Mersalyl acid (0.025 mM, 50% inhibition) [Baubichon-Cortay 1989]; N-bromosuccinimide (5 mM, 98% inhibition) [Baubichon-Cortay 1989]; N-ethylmaleimide (0.014 mM, 50% non-competitive inhibition, almost complete protection with 0.05 mM CMP-N-acetylneuraminate) [Baubichon-Cortay 1989]; p-chloromercuribenzoic acid (0.036 mM, 50% inhibition, 0.1 mM, 97% inhibition) [Baubichon-Cortay 1989]
IC50 in Rattus norvegicus: 0.028 mM for 6,6'-dithiodinicotinic acid carboxypyridine disulfide (IC50: 0.028 mM) [Baubichon-Cortay 1989]
Localisation in Rattus norvegicus: membrane [Baubichon-Cortay 1989]; microsome [Baubichon-Cortay 1989]
Source tissue in Rattus norvegicus: brain [Baubichon-Cortay 1989]
Natural substrates and products in Bos taurus: CMP-N-acetylneuraminate + alpha-N-acetylneuraminyl-2,3-beta-D-galactosyl-1,3-N-acetyl-D-galactosaminyl-R -> CMP + alpha-N-acetylneuraminyl-2,3-beta-D-galactosyl-1,3-(N-acetylneuraminyl-2,6)-N-acetyl-D-galactosaminyl-R (pathway in glycoprotein biosynthesis) [Bergh 1983a, Bergh 1983b]
Substrates and products in Bos taurus: CMP-N-acetylneuraminate + N-alpha-acetylneuraminyl-2,3-beta-D-galactosyl-1,3-N-acetyl-D-galactosaminyl-R -> CMP + alpha-N-acetylneuraminyl-2,3-beta-D-galactosyl-1,3-(N-acetylneuraminyl-2,6)-N-acetyl-D-galactosaminyl-R (no substrates are beta-D-galactosyl-1,3-N-acetyl-D-galactosaminyl-R or N-acetylgalactosylaminyl-R) [Bergh 1983a]; CMP-N-acetylneuraminate + N-alpha-acetylneuraminyl-2,3-beta-D-galactosyl-1,3-N-acetyl-D-galactosaminyl-R -> CMP + alpha-N-acetylneuraminyl-2,3-beta-D-galactosyl-1,3-(N-acetylneuraminyl-2,6)-N-acetyl-D-galactosaminyl-R (R can be a protein or p-nitrophenol) [Bergh 1983a]; CMP-N-acetylneuraminate + N-alpha-acetylneuraminyl-2,3-beta-D-galactosyl-1,3-N-acetyl-D-galactosaminyl-R -> CMP + alpha-N-acetylneuraminyl-2,3-beta-D-galactosyl-1,3-(N-acetylneuraminyl-2,6)-N-acetyl-D-galactosaminyl-R (attaches sialic acid in alpha-2,6-linkage to N-acetylgalactosamine only when present in the structure of alpha-N-acetylneuraminyl-2,3-beta-galactosyl-1,3-N-acetylgalactosaminyl-R) [Bergh 1983b]; CMP-N-acetylneuraminate + N-alpha-acetylneuraminyl-2,3-beta-D-galactosyl-1,3-N-acetyl-D-galactosaminyl-R -> CMP + alpha-N-acetylneuraminyl-2,3-beta-D-galactosyl-1,3-(N-acetylneuraminyl-2,6)-N-acetyl-D-galactosaminyl-R (substrates are sialylated antifreeze glycoprotein as well as N-acetyl-D-galactosamine or beta-galactosyl-1,3-N-acetyl-D-galactosamine side chains from ovine submaxillary asialomucin or porcine submaxillary asialo/afucomucin respectively) [Bergh 1983b]
Localisation in Bos taurus: microsome [Bergh 1983a, Bergh 1983b]; membrane [Bergh 1983b]
Source tissue in Bos taurus: liver (fetal) [Bergh 1983a]; liver [Bergh 1983b]
Temperature optimum in Bos taurus: 37 °C (assay at) [Bergh 1983a]
Natural substrates and products in Ovis aries: CMP-N-acetylneuraminate + alpha-N-acetylneuraminyl-2,3-beta-D-galactosyl-1,3-N-acetyl-D-galactosaminyl-R -> CMP + alpha-N-acetylneuraminyl-2,3-beta-D-galactosyl-1,3-(N-acetylneuraminyl-2,6)-N-acetyl-D-galactosaminyl-R (pathway in glycoprotein biosynthesis) [Bergh 1983b]
Substrates and products in Ovis aries: CMP-N-acetylneuraminate + N-alpha-acetylneuraminyl-2,3-beta-D-galactosyl-1,3-N-acetyl-D-galactosaminyl-R -> CMP + alpha-N-acetylneuraminyl-2,3-beta-D-galactosyl-1,3-(N-acetylneuraminyl-2,6)-N-acetyl-D-galactosaminyl-R (attaches sialic acid in alpha-2,6-linkage to N-acetylgalactosamine only when present in the structure of alpha-N-acetylneuraminyl-2,3-beta-galactosyl-1,3-N-acetylgalactosaminyl-R) [Bergh 1983b]
Localisation in Ovis aries: membrane [Bergh 1983b]; microsome [Bergh 1983b]
Source tissue in Ovis aries: submaxillary gland [Bergh 1983b]

Enzyme: EC 2.4.3.7: alpha-N-acetylneuraminyl-2,3-beta-galactosyl-1,3-N-acetylgalactosaminide 6-alpha-sialyltransferase.
KEGG pathways: Glycosphingolipid biosynthesis - ganglio series; Mucin type O-glycan biosynthesis
Protein in Homo sapiens: studied in [Higgins 1991, Tsuchida 2005, Wang 2016]; ST6GALNAC4 (Q9H4F1) [Harduin-Lepers 2000]; isoforms ST6GalNAc VI and ST6GalNAc V, recombinant enzyme [Tsuchida 2003]; ST6GALNAC3 (Q8NDV1), ST6GALNAC6 (Q969X2) (isoforms ST6GalNAc III, V, and VI; ST6GALNAC3 (Q8NDV1): ST6GalNAc III; ST6GALNAC6 (Q969X2): ST6GalNAc VI) [Senda 2007]
Names used in Homo sapiens: ST6GalNAc III [Senda 2007, Tsuchida 2005]; ST6GalNAc VI [Senda 2007]; ST6GalNAc-III [Wang 2016]; ST6GalNAc-IV [Wang 2016]
Protein in Rattus norvegicus: studied in [Baubichon-Cortay 1989]
Protein in Bos taurus: calf [Bergh 1983a, Bergh 1983b]
Protein in Ovis aries: sheep [Bergh 1983b]

References:
[Bergh 1983a] Bergh, M.L.E.; van den Eijnden, D.H. Aglycon specificity of fetal calf liver and ovine and porcine submaxillary gland alpha-N-acetylgalactosaminide alpha 2 leads to 6 sialyltransferase (1983), Eur. J. Biochem., 136, 113-118.
[Higgins 1991] Higgins, E.A.; Siminovitch, K.A.; Zhuang, D.; Brockhausen, I.; Dennis, J.W. Aberrant O-linked oligosaccharide biosynthesis in lymphocytes and platelets from patients with the Wiskott-Aldrich syndrome (1991), J. Biol. Chem., 266, 6280-6290.
[Bergh 1983b] Bergh, M.L.E.; Hooghwinkel, G.J.M.; Van den Eijnden, D.H. Biosynthesis of the O-glycosidically linked oligosaccharide chains of fetuin. Indications for an alpha-N-acetylgalactosaminide alpha 2 leads to 6 sialyltransferase with a narrow acceptor specificity in fetal calf liver (1983), J. Biol. Chem., 258, 7430-7436.
[Baubichon-Cortay 1989] Baubichon-Cortay, H.; Broquet, P.; George, P.; Louisot, P. Different reactivity of two brain sialyltransferases towards sulfhydryl reagents. Evidence for a thiol group involved in the nucleotide-sugar binding site of the NeuAc alpha 2-3Gal beta 1-3GalNAc alpha(2-6)sialyltransferase (1989), Glycoconjugate J., 6, 115-127.
[Harduin-Lepers 2000] Harduin-Lepers, A.; Stokes, D.C.; Steelant, W.F.A.; Samyn-Petit, B.; Krzewinski-Recchi, M.A.; Vallejo-Ruiz, V.; Zanetta, J.P.; Auge, C.; Delannoy, P. Cloning, expression and gene organization of a human Neu5Aca2-3Galb1-3GalNAc a2,6-sialyltransferase: hST6GalNAc IV (2000), Biochem. J., 352, 37-48.
[Tsuchida 2003] Tsuchida, A.; Okajima, T.; Furukawa, K.; Ando, T.; Ishida, H.; Yoshida, A.; Nakamura, Y.; Kannagi, R.; Kiso, M. Synthesis of disialyl Lewis a (Le(a)) structure in colon cancer cell lines by a sialyltransferase, ST6GalNAc VI, responsible for the synthesis of alpha-series gangliosides (2003), J. Biol. Chem., 278, 22787-22794.
[Senda 2007] Senda, M.; Ito, A.; Tsuchida, A.; Hagiwara, T.; Kaneda, T.; Nakamura, Y.; Kasama, K.; Kiso, M.; Yoshikawa, K.; Katagiri, Y.; Ono, Y.; Ogiso, M.; Urano, T.; Furukawa, K.; Oshima, S.; Furukawa, K. Identification and expression of a sialyltransferase responsible for the synthesis of disialylgalactosylgloboside in normal and malignant kidney cells: downregulation of ST6GalNAc VI in renal cancers (2007), Biochem. J., 402, 459-470.
[Tsuchida 2005] Tsuchida, A.; Ogiso, M.; Nakamura, Y.; Kiso, M.; Furukawa, K.; Furukawa, K. Molecular cloning and expression of human ST6GalNAc III: restricted tissue distribution and substrate specificity (2005), J. Biochem., 138, 237-243.
[Wang 2016] Wang, L.; Liu, Y.; Wu, L.; Sun, X.L. Sialyltransferase inhibition and recent advances (2016), Biochim. Biophys. Acta, 1864, 143-153.